Curated chemical-gene interactions, Comparative Toxicogenomics Database
Organism: Homo sapiens

The compound results in decreased expression of mRNA:
- CCL2, CXCL10, CXCL8, IL6, TNF (PMID 21756928)
- TUG1 (PMID 30974157)

The compound results in decreased activity of protein:
- G6PD (PMID 25130191)
- HLCS (PMID 26303405)
- PDE5A (PMID 15769121)

The compound results in increased phosphorylation of protein:
- MAPK1, MAPK3, MAPK7 (PMID 28980048)

The compound results in decreased secretion of protein:
- CCL2 (PMID 21967610)
- CXCL10 (PMID 21756928)

The compound results in decreased phosphorylation of protein:
- MAPK1, MAPK3 (PMID 21756928)

The compound results in decreased localization of protein:
- AHR (PMID 21756928)

The compound results in increased localization of protein:
- ARNT (PMID 21756928)

The compound results in increased secretion of protein:
- CXCL8 (PMID 21756928)

The compound results in increased expression of mRNA:
- CYP1A1 (PMID 21756928)

The compound results in decreased expression of protein:
- PPARGC1B (PMID 31926197)

Interactions in context:
- ABCC2 protein affects the export of the compound (PMID 15686436)
- the compound promotes the reaction [6-formylindolo(3,2-b)carbazole results in increased localization of AHR protein] (PMID 21756928)
- the compound inhibits the reaction [Rotenone results in decreased expression of ATG5 protein] (PMID 31926197)
- the compound inhibits the reaction [Dopamine results in decreased expression of BCL2 protein] (PMID 28980048)
- the compound inhibits the reaction [leptomycin B results in increased secretion of CCL2 protein] (PMID 21967610)
- the compound inhibits the reaction [lipopolysaccharide, E coli O55-B5 results in increased expression of CCL2 mRNA] (PMID 21756928)
- the compound inhibits the reaction [PD168393 results in increased expression of CCL2 mRNA] (PMID 21967610)
- [the compound co-treated with TGFA protein] results in increased expression of CXCL10 mRNA (PMID 21756928)
- the compound inhibits the reaction [PD168393 results in increased expression of CXCL10 mRNA] (PMID 21967610)
- the compound inhibits the reaction [[TNF protein co-treated with IFNG protein] results in increased secretion of CXCL10 protein] (PMID 21756928)
- [the compound co-treated with TGFA protein] results in increased expression of CXCL8 mRNA (PMID 21756928)
- the compound inhibits the reaction [lipopolysaccharide, E coli O55-B5 results in increased expression of CXCL8 mRNA] (PMID 21756928)
- the compound promotes the reaction [[TNF protein co-treated with IFNG protein] results in increased secretion of CXCL8 protein] (PMID 21756928)
- the compound inhibits the reaction [TGFA protein affects the localization of EGFR protein] (PMID 21967610)
- the compound inhibits the reaction [[TNF protein co-treated with IFNG protein] results in increased phosphorylation of MAPK1 protein] (PMID 21756928)
- the compound inhibits the reaction [[TNF protein co-treated with IFNG protein] results in increased phosphorylation of MAPK3 protein] (PMID 21756928)
- the compound inhibits the reaction [[TNF protein co-treated with IFNG protein] results in increased phosphorylation of RELA protein] (PMID 21756928)
- the compound inhibits the reaction [lipopolysaccharide, E coli O55-B5 results in increased expression of IL6 mRNA] (PMID 21756928)
- the compound inhibits the reaction [Hydrogen Peroxide results in increased expression of KEAP1 protein] (PMID 31705858)
- U 0126 inhibits the reaction [the compound results in increased phosphorylation of MAPK1 protein] (PMID 28980048)
- U 0126 inhibits the reaction [the compound results in increased phosphorylation of MAPK3 protein] (PMID 28980048)
- XMD 8-92 inhibits the reaction [the compound results in increased phosphorylation of MAPK7 protein] (PMID 28980048)
- the compound inhibits the reaction [Rotenone results in increased expression of MFN2 protein] (PMID 31926197)
- the compound inhibits the reaction [Rotenone results in increased phosphorylation of MTOR protein] (PMID 31926197)
- NFE2L2 protein affects the reaction [[the compound co-treated with Hydrogen Peroxide] results in increased expression of NFE2L2 protein] (PMID 31705858)
- NFE2L2 protein affects the reaction [the compound inhibits the reaction [Hydrogen Peroxide results in decreased expression of NQO1 protein]] (PMID 31705858)
- [the compound co-treated with Hydrogen Peroxide] results in increased expression of NFE2L2 protein (PMID 31705858)
- the compound inhibits the reaction [Hydrogen Peroxide results in decreased expression of NQO1 protein] (PMID 31705858)
- the compound inhibits the reaction [Rotenone results in increased expression of PARK7 protein] (PMID 31926197)
- [PRKN protein affects the susceptibility to the compound] which results in increased expression of PARK7 protein (PMID 31926197)
- PRKN protein affects the susceptibility to the compound (PMID 31926197)
- [the compound co-treated with lipopolysaccharide, E coli O55-B5] results in decreased expression of PTGS2 mRNA (PMID 21756928)
- the compound inhibits the reaction [lipopolysaccharide, E coli O55-B5 results in increased phosphorylation of RELA protein] (PMID 21756928)
- the compound inhibits the reaction [Rotenone results in decreased expression of SIRT1 protein] (PMID 31926197)
- SLC5A1 protein affects the uptake of the compound (PMID 15686436)
- the compound results in increased expression of and results in increased activity of SOD2 protein (PMID 24361291)
- the compound promotes the reaction [Rotenone results in decreased expression of SQSTM1 protein] (PMID 31926197)
- UGT1A1 protein results in increased hydrolysis of the compound metabolite (PMID 17009167)
- the compound inhibits the reaction [Rotenone results in increased phosphorylation of ULK1 protein] (PMID 31926197)

Effects on cell and tissue processes:
- the compound inhibits the reaction [Dopamine results in decreased ATP biosynthetic process], in Neurons, Cell Line, Tumor (PMID 28980048)
- U 0126 inhibits the reaction [the compound inhibits the reaction [Dopamine results in decreased ATP biosynthetic process]], in Neurons, Cell Line, Tumor (PMID 28980048)
- XMD 8-92 inhibits the reaction [the compound inhibits the reaction [Dopamine results in decreased ATP biosynthetic process]], in Neurons, Cell Line, Tumor (PMID 28980048)
- the compound inhibits the reaction [Dopamine results in decreased cell growth], in Neurons, Cell Line, Tumor (PMID 28980048)
- the compound results in decreased cell population proliferation, in Lung, Fibroblasts, Cell Line (PMID 24361291)
- the compound results in decreased cell population proliferation, in Prostate, Cell Line, Tumor (PMID 24361291)
- SOD2 mutant form inhibits the reaction [the compound results in decreased cell population proliferation], in Lung, Fibroblasts, Cell Line (PMID 24361291)
- the compound inhibits the reaction [Dopamine results in increased cysteine-type endopeptidase activity], in Neurons, Cell Line, Tumor (PMID 28980048)
- the compound inhibits the reaction [Dopamine results in increased lipid catabolic process], in Neurons, Cell Line, Tumor (PMID 28980048)
- NFE2L2 protein affects the reaction [the compound inhibits the reaction [Hydrogen Peroxide results in increased lipid droplet formation]], in Eye, Orbit, Fibroblasts, Cells, Cultured (PMID 31705858)
- the compound inhibits the reaction [Hydrogen Peroxide results in increased lipid droplet formation], in Eye, Orbit, Fibroblasts, Cells, Cultured (PMID 31705858)
- ATG5 protein promotes the reaction [the compound inhibits the reaction [Rotenone results in increased negative regulation of cell population proliferation]], in Neural Stem Cells, Cell Line, Tumor (PMID 31926197)
- the compound inhibits the reaction [Rotenone results in increased negative regulation of cell population proliferation], in Neural Stem Cells, Cell Line, Tumor (PMID 31926197)
- the compound results in increased negative regulation of cell population proliferation, in Bone and Bones, Cell Line, Tumor (PMID 30974157)
- TUG1 mRNA inhibits the reaction [the compound results in increased negative regulation of cell population proliferation], in Bone and Bones, Cell Line, Tumor (PMID 30974157)
- the compound inhibits the reaction [Rotenone results in increased negative regulation of mitochondrial membrane potential], in Neural Stem Cells, Cell Line, Tumor, Mitochondria (PMID 31926197)
- the compound results in increased negative regulation of protein kinase B signaling, in Bone and Bones, Cell Line, Tumor (PMID 30974157)
- the compound inhibits the reaction [Dopamine results in increased peptidase activity], in Neurons, Cell Line, Tumor (PMID 28980048)
- U 0126 inhibits the reaction [the compound inhibits the reaction [Dopamine results in increased peptidase activity]], in Neurons, Cell Line, Tumor (PMID 28980048)
- XMD 8-92 inhibits the reaction [the compound inhibits the reaction [Dopamine results in increased peptidase activity]], in Neurons, Cell Line, Tumor (PMID 28980048)
- the compound results in increased positive regulation of apoptotic process, in Bone and Bones, Cell Line, Tumor (PMID 30974157)
- TUG1 mRNA inhibits the reaction [the compound results in increased positive regulation of apoptotic process], in Bone and Bones, Cell Line, Tumor (PMID 30974157)
- the compound inhibits the reaction [Rotenone results in increased positive regulation of cytolysis], in Neural Stem Cells, Cell Line, Tumor (PMID 31926197)
- the compound inhibits the reaction [Rotenone results in increased positive regulation of reactive oxygen species biosynthetic process], in Neural Stem Cells, Cell Line, Tumor, Mitochondria (PMID 31926197)
- the compound inhibits the reaction [Rotenone results in decreased protein lipidation involved in autophagosome assembly], in Neural Stem Cells, Cell Line, Tumor (PMID 31926197)
- NFE2L2 protein affects the reaction [the compound inhibits the reaction [Hydrogen Peroxide results in increased reactive oxygen species biosynthetic process]], in Eye, Orbit, Fibroblasts, Cells, Cultured (PMID 31705858)
- the compound inhibits the reaction [Hydrogen Peroxide results in increased reactive oxygen species biosynthetic process], in Eye, Orbit, Fibroblasts, Cells, Cultured (PMID 31705858)

Compound: polydatin (MeSH C058229)
